MNXR162226: Phospholipase D (14:0/22:6(4Z,7Z,10Z,13Z,16Z,19Z)) (phosphatidylethanolamine)

Reaction: 1-tetradecanoyl-2-4,7,10,13,16,19-docosahexaenoyl-sn-glycerol-3-phosphate (MNXM1093523) + ethanolamine (MNXM218) = Phosphatidylethanolamine(14:0/22:6(4Z,7Z,10Z,13Z,16Z,19Z)) (MNXM1093844) + H2O (WATER)
Not balanced or not checked.

The same reaction in each source database:
- BiGG PLDPE_MYRS_DHA_c (Phospholipase D (14:0/22:6(4Z,7Z,10Z,13Z,16Z,19Z)) (phosphatidylethanolamine)): Ethanolamine + H+ + 1-tetradecanoyl-2-4,7,10,13,16,19-docosahexaenoyl-sn-glycerol-3-phosphate = H2O H2O + Phosphatidylethanolamine(14:0/22:6(4Z,7Z,10Z,13Z,16Z,19Z))
